A KEGG ortholog group

Functional classification:
* KEGG Orthology (KO) > Brite Hierarchies > Protein families: signaling and cellular processes > Cilium and associated proteins
* KEGG Orthology (KO) > Brite Hierarchies > Protein families: signaling and cellular processes > Cytoskeleton proteins
* Enzymes > 6. Ligases > 6.3  Forming carbon-nitrogen bonds > 6.3.2  Acid-D-amino-acid ligases (peptide synthases) > 6.3.2.62  beta-tubulin-glutamate ligase
* Cilium and associated proteins > Primary cilia and associated proteins > Tubulin polyglutamylase and associated proteins
* Cytoskeleton proteins > Eukaryotic cytoskeleton proteins > Microtubules > Tubulin-binding proteins > Tubulin modification proteins > Tubulin polyglutamylases

This ortholog is tubulin polyglutamylase TTLL7.
KEGG ortholog K16583
Symbol: TTLL7
EC: 6.3.2.62

Genes in model organisms:
* Homo sapiens (human): TTLL7
* Mus musculus (house mouse): Ttll7
* Rattus norvegicus (rat): Ttll7
* Danio rerio (zebrafish): ttll7

Cross-references:
* GO: 0070740

References:
* Mukai M et al. Recombinant mammalian tubulin polyglutamylase TTLL7 performs both initiation and elongation of polyglutamylation on beta-tubulin through a random sequential pathway. Biochemistry 48:1084-93 (2009) PMID:19152315
